Reaction: cis-19-cis-39-C56oyl-ACP (MNXM10974) + 7 CO2 (MNXM13) + 7 NADP(+) (MNXM5) + 7 ACP (MNXM740696) + 7 NAD(+) (MNXM8) + 7 H2O (WATER) = 7 NADH (MNXM10) + 7 Malonyl-acyl-carrierprotein- (MNXM731940) + 7 NADPH (MNXM738702) + cis-19-cis-39-C42oyl-ACP (MNXM8426)
Not balanced or not checked.
Compounds:
- cis-19-cis-39-C56oyl-ACP (MNXM10974; seedM:cpd16917)
- CO2 (MNXM13; chebi:16526), CO2, charge 0, SMILES O=C=O
- NADP(+) (MNXM5; chebi:58349), C21H25N7O17P3, charge -3, SMILES NC(=O)C1=CC=C[N+]([C@@H]2O[C@H](COP(=O)([O-])OP(=O)([O-])OC[C@H]3O[C@@H](N4C=NC5=C4N=CN=C5N)[C@H](OP(=O)([O-])[O-])[C@@H]3O)[C@@H](O)[C@H]2O)=C1
- ACP (MNXM740696; seedM:cpd11493)
- NAD(+) (MNXM8; chebi:57540), C21H26N7O14P2, charge -1, SMILES NC(=O)C1=CC=C[N+]([C@@H]2O[C@H](COP(=O)([O-])OP(=O)([O-])OC[C@H]3O[C@@H](N4C=NC5=C4N=CN=C5N)[C@H](O)[C@@H]3O)[C@@H](O)[C@H]2O)=C1
- H2O (WATER; mnx:WATER), H2O, charge 0, SMILES [H]O[H]
- NADH (MNXM10; chebi:57945), C21H27N7O14P2, charge -2, SMILES NC(=O)C1=CN([C@@H]2O[C@H](COP(=O)([O-])OP(=O)([O-])OC[C@H]3O[C@@H](N4C=NC5=C4N=CN=C5N)[C@H](O)[C@@H]3O)[C@@H](O)[C@H]2O)C=CC1
- Malonyl-acyl-carrierprotein- (MNXM731940; seedM:cpd11492)
- NADPH (MNXM738702; chebi:57783), C21H26N7O17P3, charge -4, SMILES NC(=O)C1=CN([C@@H]2O[C@H](COP(=O)([O-])OP(=O)([O-])OC[C@H]3O[C@@H](N4C=NC5=C4N=CN=C5N)[C@H](OP(=O)([O-])[O-])[C@@H]3O)[C@@H](O)[C@H]2O)C=CC1
- cis-19-cis-39-C42oyl-ACP (MNXM8426; seedM:cpd16916)

The same reaction in each source database:
- ModelSEED: 7 NADH + 7 NADPH + 14 H+ + 7 Malonyl-acyl-carrierprotein- + cis-19-cis-39-C42oyl-ACP = 7 H2O + 7 NAD + 7 NADP + 7 CO2 + 7 ACP + cis-19-cis-39-C56oyl-ACP

Names: Elongation-2-for-keto-meroacid-1; EL2KMER1

Source identifiers: ModelSEED rxn13456
MetaNetX MNXR137499
